Organism: Homo sapiens
Category: Drug Action

Compounds and other labels in the diagram
Sibutramine

Pathway: Sibutramine Drug Metabolism Action Pathway (PW145194)